1,2,4,5-benzenetetraamine
Rattus norvegicus, Comparative Toxicogenomics Database, MeSH C539551

1,2,4,5-benzenetetraamine results in increased cleavage of protein:
- Bcl2l11, Casp3, Casp8 (PMID 22276220)

1,2,4,5-benzenetetraamine results in decreased phosphorylation of protein:
- Ptk2 (PMID 22276220)
